Relations of Homo sapiens CPT2 in PathBank, through Pathway Commons
These relations were computed from reaction records, so a cited paper may support only one of the underlying steps.

CPT2 catalyses a step that follows the step catalysed by AANAT [PMID 44, 1528846, 3955080, 7551818, 7977144, 8214594 and 32 more]; AGPAT1 [PMID 44, 838734, 1528846, 3955080, 7551818, 7977144 and 30 more]; AGPAT5 [PMID 44, 1528846, 3955080, 7551818, 7977144, 8214594 and 29 more]; AGPS; ALAS1 [PMID 1528846, 1939222, 1988962, 2095458, 2263504, 7711730 and 2 more]; AWAT1 [PMID 1528846]; DGAT1 [PMID 44, 1528846, 3955080, 7551818, 7977144, 8214594 and 30 more]; FASN [PMID 44, 1528846, 1988962, 2669958, 3955080, 7551818 and 34 more]; GNPAT [PMID 44, 1528846, 3955080, 7551818, 7977144, 8214594 and 31 more]; GPAM [PMID 1528846]; HIBCH [PMID 44, 1528846, 3955080, 7551818, 7711730, 7977144 and 32 more]; HMGCS2 [PMID 44, 1358203, 1528846, 1988962, 3955080, 7551818 and 35 more]; NAT2 [PMID 1528846]; PPT1.
CPT2 catalyses a step that precedes the step catalysed by AGPAT1; ALDH6A1 [PMID 1527093, 1528846, 6418146, 10947204]; BCKDHA [PMID 1429740, 1528846, 2365818, 2914958, 3718468, 9621512]; BCKDHB [PMID 1429740, 1528846, 2365818, 2699399, 2914958, 3718468 and 2 more]; DBT [PMID 1429740, 1528846, 2365818, 2914958, 3718468, 9621512]; GPAM; SCP2 [PMID 1528846, 10706581].